Pathway figure: Redox regulation of the insulin signalling pathway
Paper: Redox regulation of the insulin signalling pathway. Claudia Lennicke, et al. Redox Biol. 2021 Jun;42:101964. PMC8113030, F1
Candidate Mus musculus genes, from OCR of the figure and alias matching: Prx, hs, H20

Caption: Potential redox modifications of cysteines by H2O2. Cysteine thiols (R–SH) are partially deprotonated at physiological pH to the thiolate state (R–S–). In the presence of H2O2, the thiolate can undergo initial oxidation to form sulfenic acid (R–SOH), through a range of mechanisms: (1) direct oxidation, (2) oxidation mediated by a highly redox-reactive second protein such as peroxiredoxin (Prx), or (3) after exposure to highly reactive compounds such as peroximonocarbonate (HCO4−), which is spontaneously generated in a reversible reaction between H2O2 and bicarbonate (HCO3−) (see also ). Sulfenic acid is relatively reactive and can form inter- or intra-molecular disulphides with a second adjacent thiol (R–SS–R) (4). Alternatively, the sulfenic acid can react with a low molecular weight thiol, e.g. GSH results in S-glutathionylation (R-SSG) (5). In some proteins (e.g. PTP1B), an intermediate redox formation occurs, where the sulfenic acid reacts rapidly with a serine in close proximity to form a sulfenamide (R–SN) that can be further S-glutathionylated (6). These redox modifications are reversible and can be reduced back to the initial thiolate state by cellular antioxidant systems. However, under conditions of oxidative stress, the sulfenic acid can form higher oxidation states: (7) sulfinic acid (R–SO2H) and (8) sulfonic acid (R–SO3H), which are both irreversible modifications.
